Graphical summary representing the in silico Ingenuity Pathway Analysis performed on 137 genes common between two GC-responder strains (A) and 107 genes common between two nonresponder strains (B)
Mechanistic Insights into Glucocorticoid-Induced Ocular Hypertension Using Differences in Mouse Strain Responsiveness. Pinkal D. Patel, et al. Am J Pathol. 2026 Mar;196(3). PMC12975384, F6

Graphical summary representing the in silico Ingenuity Pathway Analysis performed on 137 genes common between two GC-responder strains (A) and 107 genes common between two nonresponder strains (B). Dex, dexamethasone; MRTFA, myocardin-related transcription factor; TNF, tumor necrosis factor; Veh, vehicle

Possible Homo sapiens genes, matched automatically to the figure's text: GC, PGR, TNF, SEMA7A, IL21, CR1L, CD44, GLI1, CSF2, IL5, IL4, IKBKB, IL13, IFNG, SMARCA4, CHUK, CREB1, IL6, MRTFA, TCF7, MRTFB, QKI, GLIS3, HFE, ADCYAP1, ASCL1, PPARGC1A, REST, NEUROD1
Possible Mus musculus genes, matched automatically to the figure's text: Gc, Pgr, Tnf, Sema7a, Il21, Cr1l, Cd44, Gli1, Csf2, Hbb-b2, Il5, Il4, Ikbkb, Il13, Ifng, Smarca4, Chuk, Creb1, Il6, Hbb-b1, Mrtfa, Tcf7, Mrtfb, Qki, Glis3, Hfe, Adcyap1, Ascl1, Ppargc1a, Rest, Neurod1
